PLIN3 (perilipin 3)
Homo sapiens, PhosphoSitePlus regulatory sites

Protein type: Vesicle
UniProt: O60664

Modified sites with a known effect (1):
- Y251 phosphorylation: ERLRQHAyEHSLGKL | domain Perilipin | function: protein degradation; molecular association, regulation | process: autophagy, induced; cell growth, induced; apoptosis, inhibited | protein binding: HSC70 (induced) | PMID 34077757
